Sialyl Lewis X Antigen
Homo sapiens, Comparative Toxicogenomics Database, MeSH D000080506

Sialyl Lewis X Antigen binds to protein:
- SELPLG (PMID 23548905)
